EC 2.3.1.283: 2'-acyl-2-O-sulfo-trehalose (hydroxy)phthioceranyltransferase

Class: Transferases (EC 2.-.-.-) > Acyltransferases (EC 2.3.-.-) > Transferring groups other than amino-acyl groups (EC 2.3.1.-)
Reaction catalysed:
- a (hydroxy)phthioceranyl-[(hydroxy)phthioceranic acid synthase] + 2'-palmitoyl/stearoyl-2-O-sulfo-alpha,alpha-trehalose = a 3'-(hydroxy)phthioceranyl-2'-palmitoyl/stearoyl-2-O-sulfo-alpha,alpha-trehalose + holo-[(hydroxy)phthioceranic acid synthase]
Comments:
- This mycobacterial enzyme catalyzes the acylation of 2'-palmitoyl/stearoyl-2-O-sulfo-alpha,alpha-trehalose at the 3' position by a (hydroxy)phthioceranoyl group during the biosynthesis of mycobacterial sulfolipids.

Swiss-Prot proteins (5 in 5 organisms):
- Mycobacterium bovis (strain ATCC BAA-935 / AF2122/97): papA1 (Q7TVK9)
- Mycobacterium bovis (strain BCG / Pasteur 1173P2): papA1 (A1KQF9)
- Mycobacterium tuberculosis (strain ATCC 25177 / H37Ra): MRA_3864 (A5U9F3)
- Mycobacterium tuberculosis (strain ATCC 25618 / H37Rv): papA1 (P9WIK9)
- Mycobacterium tuberculosis (strain CDC 1551 / Oshkosh): papA1 (P9WIK8)
